iDPM21RW: Model of Dolosigranulum pigrum 83VPs KB5 (BioModels MODEL2012220003): Reactions with no subsystem (part 4 of 7)
Organism: Dolosigranulum pigrum
1032 reactions and 418 genes.

414. Fatty acid biosynthesis (n-C18:1)
   2 H+ + Malonyl-[acyl-carrier protein] + NADPH + Palmitoyl-ACP (n-C16:0ACP) => Acyl carrier protein + CO2 + H2O + NADP+ + Cis-octadec-11-enoyl-[acyl-carrier protein] (n-C18:1)  (cytosol)
   Genes: WP_143333864.1 or (WP_143332978.1 and WP_143333864.1)

415. 3-hydroxy-octadecanoyl-ACP synthesis
   2 H+ + Malonyl-[acyl-carrier protein] + NADPH + Palmitoyl-ACP (n-C16:0ACP) => (R)-3-Hydroxyoctadecanoyl-[acyl-carrier protein] + Acyl carrier protein + CO2 + NADP+  (cytosol)
   Genes: WP_143333864.1 or (WP_143332978.1 and WP_143333864.1)

416. Fatty acid biosynthesis (n-C16:1)
   2 H+ + Malonyl-[acyl-carrier protein] + Myristoyl-ACP (n-C14:0ACP) + NADPH => Acyl carrier protein + CO2 + H2O + Cis-hexadec-9-enoyl-[acyl-carrier protein] (n-C16:1) + NADP+  (cytosol)
   Genes: WP_143333864.1 or (WP_143332978.1 and WP_143333864.1)

417. Endotoxin Synthesis (palmitoleoyl ACP)
   Cis-hexadec-9-enoyl-[acyl-carrier protein] (n-C16:1) + KDO(2)-lipid IV(A) => Acyl carrier protein + KDO(2)-lipid IV(A) with palmitoleoyl  (cytosol)

418. 3-hydroxy-palmetoyl-ACP synthesis
   2 H+ + Malonyl-[acyl-carrier protein] + Myristoyl-ACP (n-C14:0ACP) + NADPH => R-3-hydroxypalmitoyl-[acyl-carrier protein] + Acyl carrier protein + CO2 + NADP+  (cytosol)
   Genes: WP_143333864.1 or (WP_143332978.1 and WP_143333864.1)

419. Fatty acid biosynthesis (n-C14:1)
   Dodecanoyl-ACP (n-C12:0ACP) + 2 H+ + Malonyl-[acyl-carrier protein] + NADPH => Acyl carrier protein + CO2 + H2O + NADP+ + Cis-tetradec-7-enoyl-[acyl-carrier protein] (n-C14:1)  (cytosol)
   Genes: WP_143333864.1 or (WP_143332978.1 and WP_143333864.1)

420. Acyl-(acyl carrier protein):phosphate acyltransferase (C14:1)
   H+ + Phosphate + Cis-tetradec-7-enoyl-[acyl-carrier protein] (n-C14:1) => Acyl carrier protein + Tetradecanoyl-phosphate (n-C14:1)  (cytosol)
   Genes: WP_004636558.1 or WP_143333292.1

421. Acylphosphatase (C14:1)
   H2O + Tetradecanoyl-phosphate (n-C14:1) => 2 H+ + Phosphate + Tetradecenoate (n-C14:1)  (cytosol)
   Genes: WP_112791200.1

422. 3-hydroxy-myristoyl-ACP synthesis
   Dodecanoyl-ACP (n-C12:0ACP) + 2 H+ + Malonyl-[acyl-carrier protein] + NADPH => (R)-3-Hydroxytetradecanoyl-[acyl-carrier protein] + Acyl carrier protein + CO2 + NADP+  (cytosol)
   Genes: WP_143332978.1 or (WP_112787914.1 and WP_143333037.1) or (WP_112787914.1 and WP_143333036.1 and WP_143333037.1)

423. Acylphosphatase (C18:0)
   H2O + Octadecanoyl-phosphate (n-C18:0) => 2 H+ + Octadecanoate (n-C18:0) + Phosphate  (cytosol)
   Genes: WP_112791200.1

424. Acylphosphatase (C16:1)
   H2O + Hexadecanoyl-phosphate (n-C16:1) => 2 H+ + Hexadecenoate (n-C16:1) + Phosphate  (cytosol)
   Genes: WP_112791200.1

425. Acylphosphatase (C18:1)
   H2O + Octadecanoyl-phosphate (n-C18:1) => 2 H+ + Octadecenoate (n-C18:1) + Phosphate  (cytosol)
   Genes: WP_112791200.1

426. Fatty-acid-CoA ligase (dodecanoate transport via vectoral Co-A coupling)
   ATP [cytosol] + CoA [cytosol] + Dodecanoate (n-C12:0) [periplasm] + H+ [periplasm] => AMP [cytosol] + Dodecanoyl-CoA (n-C12:0CoA) [cytosol] + H+ [cytosol] + Diphosphate [cytosol]
   Genes: WP_112778780.1

427. Fatty-acid-CoA thioesterase (dodecanoate), EC 3.1.2.2
   Dodecanoyl-CoA (n-C12:0CoA) + H2O => CoA + Dodecanoate (n-C12:0) + H+  (cytosol)

428. Sn-glycerol-3-phosphoethanolamine transport via ABC system (periplasm)
   ATP [cytosol] + H2O [cytosol] + Sn-Glycero-3-phosphoethanolamine [periplasm] => ADP [cytosol] + Sn-Glycero-3-phosphoethanolamine [cytosol] + H+ [cytosol] + Phosphate [cytosol]
   Genes: WP_111951413.1 or (WP_077862859.1 and WP_111951413.1) or (WP_111951413.1 and WP_143333162.1)

429. (L-seryl)adenylate synthase
   ATP + H+ + L-Serine <=> Diphosphate + L-seryl-AMP  (cytosol)

430. L-serine:tRNASec ligase (AMP-forming), EC 6.1.1.11
   TRNA(SeCys) + ATP + L-Serine => L-Seryl-tRNA(Sec) + AMP + Diphosphate  (cytosol)
   Genes: WP_004634757.1

431. selenophosphate:L-seryl-tRNASec selenium transferase, EC 2.9.1.1
   Selenophosphate + L-Seryl-tRNA(Sec) => L-Selenocysteinyl-tRNA(Sec) + H+ + Phosphate  (cytosol)
   Genes: WP_004636986.1

432. Enterobactin hydrolase
   Enterochelin + H2O => 2-3-dihydroxybenzoylserine trimer  (cytosol)
   Genes: WP_143333733.1

433. 23DHBS polymer hydrolase
   H2O + 2-3-dihydroxybenzoylserine trimer => 2,3-dihydroxybenzoylserine + 2-3-dihydroxybenzoylserine dimer  (cytosol)

434. 23DHBS polymer hydrolase
   H2O + 2-3-dihydroxybenzoylserine dimer => 2 2,3-dihydroxybenzoylserine  (cytosol)

435. Enterochelin transport2 via ABC system periplasm
   ATP [cytosol] + Enterochelin [cytosol] + H2O [cytosol] => ADP [cytosol] + H+ [cytosol] + Phosphate [cytosol] + Enterochelin [periplasm]
   Genes: WP_143333241.1

436. Enterochelin transport (secretion periplasm)
   Enterochelin [periplasm] + H+ [periplasm] => H+ [cytosol] + Enterochelin [extracellular space]

437. N-acetylmuramate transport via PEP:Pyr PTS (periplasm)
   N-Acetylmuramate [periplasm] + Phosphoenolpyruvate [cytosol] <=> N-acetylmuramate 6-phosphate [cytosol] + Pyruvate [cytosol]
   Genes: WP_004635332.1

438. Succinate transport via proton symport
   H+ [extracellular space] + Succinate [extracellular space] <=> H+ [cytosol] + Succinate [cytosol]

439. 4-Phosphopantothenate:L-cysteine ligase, EC 6.3.2, 6.3.2.5
   D-4'-Phosphopantothenate + ATP + L-Cysteine => N-((R)-4-Phosphopantothenoyl)-L-cysteine + AMP + H+ + Diphosphate  (cytosol)
   Genes: WP_004636572.1

440. MYCTR
   Oxidized glutathione + 2 Mycothiol (reduced) <=> 2 Reduced glutathione + Mycothiol (oxidized - dimer)  (cytosol)
   Genes: WP_017646483.1

441. Arsenate reductase, EC 1.20.4.1
   Arsenate + 2 Reduced glutathione => Arsenite + Oxidized glutathione + H2O  (cytosol)
   Genes: WP_004634555.1

442. Arsenite efflux via ATP hydrolysis (periplasm), EC 3.6.3.16
   Arsenite [cytosol] + ATP [cytosol] + H2O [cytosol] => ADP [cytosol] + H+ [cytosol] + Phosphate [cytosol] + Arsenite [periplasm]

443. Arsenite transport via diffusion (extracellular to periplasm)
   Arsenite [extracellular space] <=> Arsenite [periplasm]

444. Glutathione export via ABC system (cytoplasm to periplasm)
   ATP [cytosol] + Reduced glutathione [cytosol] + H2O [cytosol] => ADP [cytosol] + H+ [cytosol] + Phosphate [cytosol] + Reduced glutathione [periplasm]
   Genes: WP_112779362.1 or WP_143333242.1

445. Reduced glutathione via ABC system (periplasm)
   ATP [cytosol] + H2O [cytosol] + Reduced glutathione [periplasm] => ADP [cytosol] + Reduced glutathione [cytosol] + H+ [cytosol] + Phosphate [cytosol]
   Genes: (WP_004636556.1 and WP_111949636.1) or (WP_004636556.1 and WP_077863077.1 and WP_111949636.1)

446. MYCTR
   2 Mycothiol (reduced) + NADP+ <=> H+ + NADPH + Mycothiol (oxidized - dimer)  (cytosol)
   Genes: WP_017646483.1

447. Mevalonate kinase  gtp, EC 2.7.1.36
   GTP + R Mevalonate => GDP + H+ + R 5 Phosphomevalonate  (cytosol)
   Genes: WP_111973617.1

448. Mevalonate kinase  utp, EC 2.7.1.36
   UTP + R Mevalonate => H+ + UDP + R 5 Phosphomevalonate  (cytosol)
   Genes: WP_111973617.1

449. Ribonucleoside-triphosphate reductase (ATP) (flavodoxin)
   ATP + 2 Flavodoxin reduced + 2 H+ => DATP + 2 Flavodoxin semi oxidized + H2O  (cytosol)
   Genes: WP_111951215.1

450. DATP amine hydrolysis (spontaneous)
   DATP + H+ + H2O => DITP + Ammonium  (cytosol)
   Genes: none (spontaneous)

451. NAD kinase  dATP, EC 2.7.1.23
   DATP + NAD+ => DADP + H+ + NADP+  (cytosol)
   Genes: WP_004636716.1

452. Nucleoside triphosphate pyrophosphorylase (datp), EC 3.6.1.9, 3.6.1.19
   DATP + H2O => DAMP + H+ + Diphosphate  (cytosol)
   Genes: WP_143333176.1

453. Ribonucleoside-triphosphate reductase (GTP) (flavodoxin)
   2 Flavodoxin reduced + GTP + 2 H+ => DGTP + 2 Flavodoxin semi oxidized + H2O  (cytosol)
   Genes: WP_111951215.1

454. NAD kinase  dGTP, EC 2.7.1.23
   DGTP + NAD+ => DGDP + H+ + NADP+  (cytosol)
   Genes: WP_004636716.1

455. Nucleoside triphosphate tripolyhydrolase, EC 3.1.5.1
   H2O + DGTP <=> Deoxyguanosine + Inorganic triphosphate  (cytosol)
   Genes: WP_004634753.1

456. Adenylate kinase (Inorganic triphosphate), EC 2.7.4.3
   AMP + Inorganic triphosphate <=> ADP + Diphosphate  (cytosol)
   Genes: WP_004635009.1

457. Ribonucleoside-triphosphate reductase (CTP) (flavodoxin)
   CTP + 2 Flavodoxin reduced + 2 H+ => DCTP + 2 Flavodoxin semi oxidized + H2O  (cytosol)
   Genes: WP_111951215.1

458. NAD kinase  dCTP, EC 2.7.1.23
   DCTP + NAD+ => DCDP + H+ + NADP+  (cytosol)
   Genes: WP_004636716.1

459. Ribonucleoside-triphosphate reductase (UTP) (flavodoxin)
   2 Flavodoxin reduced + 2 H+ + UTP => DUTP + 2 Flavodoxin semi oxidized + H2O  (cytosol)
   Genes: WP_111951215.1

460. UDP-N-acetylmuramate:L-alanyl-gamma-D-glutamyl-meso-diaminopimelate ligase
   L-alanine-D-glutamate-meso-2,6-diaminoheptanedioate + ATP + UDP-N-acetylmuramate => ADP + H+ + Phosphate + UDP-N-acetylmuramoyl-L-alanyl-D-gamma-glutamyl-meso-2,6-diaminopimelate  (cytosol)
   Genes: WP_004636068.1

461. D-Amino acid dehydrogenase, EC 1.4.99.1
   D-Alanine + FAD + H2O => FADH2 + Ammonium + Pyruvate  (cytosol)
   Genes: WP_143332977.1

462. D-alanine transport via proton symport
   D-Alanine [extracellular space] + H+ [extracellular space] <=> D-Alanine [cytosol] + H+ [cytosol]
   Genes: WP_143333386.1 or WP_143333767.1

463. UDP-N-acetylmuramate:L-alanyl-gamma-D-glutamyl-meso-diaminopimelate-D-alanine ligase
   L-alanine-D-glutamate-meso-2,6-diaminoheptanedioate-D-alanine + UDP-N-acetylmuramate + ATP => UDP-N-acetylmuramoyl-L-alanyl-D-gamma-glutamyl-meso-2,6-diaminopimelate-D-alanine + ADP + H+ + Phosphate  (cytosol)
   Genes: WP_004636068.1

464. UDP-N-acetylmuramoyl-L-alanyl-D-gamma-glutamyl-meso-2,6-diaminopimelate-D-alanine L,D-carboxypeptidase
   H2O + UDP-N-acetylmuramoyl-L-alanyl-D-gamma-glutamyl-meso-2,6-diaminopimelate-D-alanine => D-Alanine + UDP-N-acetylmuramoyl-L-alanyl-D-gamma-glutamyl-meso-2,6-diaminopimelate  (cytosol)
   Genes: WP_004636295.1

465. GlcNAc-anhMurNAc transport via diffusion (extracellular to periplasm)
   N-Acetyl-D-glucosamine(anhydrous)N-Acetylmuramic acid [extracellular space] <=> N-Acetyl-D-glucosamine(anhydrous)N-Acetylmuramic acid [periplasm]

466. GlcNAc-anhMurNAc tetrapeptide transport in via proton symport (periplasm)
   N-Acetyl-D-glucosamine(anhydrous)N-Acetylmuramyl-tetrapeptide [periplasm] + H+ [periplasm] => N-Acetyl-D-glucosamine(anhydrous)N-Acetylmuramyl-tetrapeptide [cytosol] + H+ [cytosol]

467. N-Acetyl-D-glucosamine(anhydrous)N-Acetylmuramyl-tetrapeptide L,D-carboxypeptidase
   N-Acetyl-D-glucosamine(anhydrous)N-Acetylmuramyl-tetrapeptide + H2O => D-Alanine + N-Acetyl-D-glucosamine(anhydrous)N-Acetylmuramyl-tripeptide  (cytosol)
   Genes: WP_143333405.1

468. N-Acetyl-D-glucosamine(anhydrous)N-Acetylmuramyl-tripeptide beta -1,4-N-acetylglucosaminidase
   N-Acetyl-D-glucosamine(anhydrous)N-Acetylmuramyl-tripeptide + H2O => N-Acetyl-D-glucosamine + 1,6-anhydrous-N-Acetylmuramyl-tripeptide  (cytosol)

469. Anhydrous-N-Acetylmuramyl-tripeptide amidase
   1,6-anhydrous-N-Acetylmuramyl-tripeptide + H2O => L-alanine-D-glutamate-meso-2,6-diaminoheptanedioate + 1,6-anhydrous-N-Acetylmuramate  (cytosol)

470. 1,6-anhydrous-N-Acetylmuramate kinase
   1,6-anhydrous-N-Acetylmuramate + ATP + H2O => N-acetylmuramate 6-phosphate + ADP + H+  (cytosol)

471. N-Acetyl-D-glucosamine(anhydrous)N-Acetylmuramyl-tetrapeptide beta -1,4-N-acetylglucosaminidase
   N-Acetyl-D-glucosamine(anhydrous)N-Acetylmuramyl-tetrapeptide + H2O => N-Acetyl-D-glucosamine + 1,6-anhydrous-N-Acetylmuramyl-tetrapeptide  (cytosol)

472. Anhydrous-N-Acetylmuramyl-tetrapeptide L,D-carboxypeptidase
   1,6-anhydrous-N-Acetylmuramyl-tetrapeptide + H2O => D-Alanine + 1,6-anhydrous-N-Acetylmuramyl-tripeptide  (cytosol)
   Genes: WP_143333405.1

473. Murein crosslinking transpeptidase 1B:(A2pm->A2pm) (periplasm)
   Two linked disacharide pentapeptide murein units (uncrosslinked, middle of chain) => D-Alanyl-D-alanine + Two disacharide linked murein units, pentapeptide corsslinked tripeptide (A2pm->A2pm) (middle of chain)  (periplasm)
   Genes: WP_143333421.1

474. D-alanyl-D-alanine (DalaDala) transport via ABC system (periplasm)
   ATP [cytosol] + H2O [cytosol] + D-Alanyl-D-alanine [periplasm] => ADP [cytosol] + D-Alanyl-D-alanine [cytosol] + H+ [cytosol] + Phosphate [cytosol]
   Genes: WP_004636556.1 or (WP_112788512.1 and WP_143332989.1) or (WP_004636556.1 and WP_143332989.1 and WP_143333135.1) or (WP_004636556.1 and WP_143332989.1 and WP_143333136.1) or (WP_112788340.1 and WP_112788512.1 and WP_143332989.1)

475. UDP-N-acetylmuramoyl-L-alanyl-D-glutamyl-L-lysyl-D-alanyl-D-alanine synthetase (gamma-glutamate), EC 6.3.2.10
   UDP-N-acetylmuramoyl-L-alanyl-gamma-D-glutamyl-L-lysine + D-Alanyl-D-alanine + ATP => UDP-N-acetylmuramoyl-L-alanyl-gamma-D-glutamyl-L-lysyl-D-alanyl-D-alanine + ADP + Phosphate  (cytosol)
   Genes: WP_007721668.1

476. UDP-N-acetylmuramoyl-L-alanyl-D-glutamyl-L-lysyl-D-alanyl-D-alanine synthetase (gamma-glutamate)
   D-Alanyl-D-alanine + ATP + Reduced ferredoxin + UDP-N-acetylmuramoyl-L-alanyl-gamma-D-glutamyl-L-lysine => ADP + Phosphate + UDP-N-acetylmuramoyl-L-alanyl-gamma-D-glutamyl-L-lysyl-D-alanyl-D-alanine + Oxidized ferredoxin  (cytosol)
   Genes: WP_007721668.1

477. Ferredoxin---NADP+ reductase, EC 1.18.1.2
   H+ + NADP+ + 2 Reduced ferredoxin <=> NADPH + 2 Oxidized ferredoxin  (cytosol)
   Genes: WP_077862420.1

478. Murein L,D-endopeptidase (murein5px3p) (periplasm)
   H2O + Two disacharide linked murein units, pentapeptide corsslinked tripeptide (A2pm->A2pm) (middle of chain) => Two linked disacharide pentapeptide and tripeptide murein units (uncrosslinked, middle of chain)  (periplasm)
   Genes: WP_143333268.1 or WP_143333528.1 or WP_143333736.1

479. Murein D,D-carboxypeptidase (murein5p3p) (periplasm), EC 3.4.16.4
   H2O + Two linked disacharide pentapeptide and tripeptide murein units (uncrosslinked, middle of chain) => D-Alanine + Two linked disacharide tetrapeptide and tripeptide murein units (uncrosslinked, middle of chain)  (periplasm)
   Genes: WP_143333099.1

480. Murein lytic transglycosylase (murein4p3p) (periplasm)
   Two linked disacharide tetrapeptide and tripeptide murein units (uncrosslinked, middle of chain) => N-Acetyl-D-glucosamine(anhydrous)N-Acetylmuramyl-tripeptide + N-Acetyl-D-glucosamine(anhydrous)N-Acetylmuramyl-tetrapeptide  (periplasm)

481. N-Acetyl-D-glucosamine(anhydrous)N-Acetylmuramyl-tripeptide amidase (periplasm)
   N-Acetyl-D-glucosamine(anhydrous)N-Acetylmuramyl-tripeptide + H2O => L-alanine-D-glutamate-meso-2,6-diaminoheptanedioate + N-Acetyl-D-glucosamine(anhydrous)N-Acetylmuramic acid  (periplasm)

482. Tripeptide (LalaDgluMdap) transport via ABC system (periplasm)
   ATP [cytosol] + H2O [cytosol] + L-alanine-D-glutamate-meso-2,6-diaminoheptanedioate [periplasm] => L-alanine-D-glutamate-meso-2,6-diaminoheptanedioate [cytosol] + ADP [cytosol] + H+ [cytosol] + Phosphate [cytosol]
   Genes: (WP_004636556.1 and WP_143333863.1) or (WP_004636554.1 and WP_004636556.1 and WP_143333863.1)

483. LalaDgluMdap (tripeptide) transport via diffusion (extracellular to periplasm)
   L-alanine-D-glutamate-meso-2,6-diaminoheptanedioate [extracellular space] <=> L-alanine-D-glutamate-meso-2,6-diaminoheptanedioate [periplasm]

484. Murein D,D-carboxypeptidase (murein5p5p) (periplasm), EC 3.4.16.4
   H2O + Two linked disacharide pentapeptide murein units (uncrosslinked, middle of chain) => D-Alanine + Two linked disacharide pentapeptide and tetrapeptide murein units (uncrosslinked, middle of chain)  (periplasm)
   Genes: WP_143333099.1

485. Murein D,D-carboxypeptidase (murein5p4p) (periplasm), EC 3.4.16.4
   H2O + Two linked disacharide pentapeptide and tetrapeptide murein units (uncrosslinked, middle of chain) => D-Alanine + Two linked disacharide tetrapeptide murein units (uncrosslinked, middle of chain)  (periplasm)
   Genes: WP_143333099.1

486. Undecaprenyl-diphosphatase
   H2O + Undecaprenyl diphosphate => H+ + Phosphate + Undecaprenyl phosphate  (cytosol)
   Genes: WP_111949198.1 or WP_004634540.1

487. Pyruvate dehydrogenase (dihydrolipoamide dehydrogenase) reversible, EC 1.8.1.4, 1.8.1.-
   NAD+ + Dihydrolipoamide => H+ + NADH + Lipoamide  (cytosol)
   Genes: WP_111950218.1 or WP_143333137.1

488. 3-Methyl-2-oxopentanoate:lipoamide oxidoreductase(decarboxylating and acceptor-2-methylpropanoylating), EC 1.2.4.4
   (S)-3-Methyl-2-oxopentanoate + H+ + Lipoamide <=> S-(2-Methylbutanoyl)-dihydrolipoamide + CO2  (cytosol)
   Genes: WP_003776408.1 and WP_003776406.1

489. S-2-methylbutanoyl-CoA enzyme N6-dihydrolipoyllysine
   CoA + S-(2-Methylbutanoyl)-dihydrolipoamide <=> 2-Methylbutanoyl-CoA + Dihydrolipoamide  (cytosol)
   Genes: WP_004635710.1

490. Acyl CoA dehydrogenase  2 methylbutnoyl CoA, EC 1.3.99.2
   O2 + 2 2-Methylbutanoyl-CoA => 2 H2O + 2 Trans-2-Methylbut-2-enoyl-CoA  (cytosol)
   Genes: WP_143333530.1

491. 3-methyl-2-oxopentanoate dehydrogenase (ferredoxin)
   (S)-3-Methyl-2-oxopentanoate + CoA + Ferredoxin (oxidized form 4:2) <=> CO2 + H+ + 2-Methylbutanoyl-CoA + Ferredoxin (reduced form 4:2)  (cytosol)

492. Ferredoxin NADPH linked hydrogenase
   2 H2 + NADP+ + Ferredoxin (oxidized form 4:2) <=> 3 H+ + NADPH + Ferredoxin (reduced form 4:2)  (cytosol)

493. Indolepyruvate ferredoxin oxidoreductase (phenylpyvurate)
   CoA + Phenylpyruvate + Ferredoxin (oxidized form 4:2) <=> CO2 + H+ + Phenylacetyl-CoA + Ferredoxin (reduced form 4:2)  (cytosol)

494. NIT1b_1
   16 ATP + 16 H2O + 4 Ferredoxin (reduced form 4:2) + Nitrogen => 16 ADP + 6 H+ + H2 + 2 Ammonium + 16 Phosphate + 4 Ferredoxin (oxidized form 4:2)  (cytosol)
   Genes: WP_077863072.1

495. Oxygen Independent coproporphyrinogen-III oxidase
   2 S-Adenosyl-L-methionine + Coproporphyrinogen III + 2 NADPH + 2 Ferredoxin (oxidized form 4:2) => 2 CO2 + 2 5'-Deoxyadenosine + 2 H+ + 2 L-Methionine + 2 NADP+ + Protoporphyrinogen IX + 2 Ferredoxin (reduced form 4:2)  (cytosol)

496. Ferredoxin:NAD oxidoreductase ( 2 protons traslocation)
   3 H+ [cytosol] + NAD+ [cytosol] + Ferredoxin (reduced form 4:2) [cytosol] => NADH [cytosol] + 2 H+ [extracellular space] + Ferredoxin (oxidized form 4:2) [cytosol]
   Genes: WP_004634602.1 and WP_112789919.1

497. 4-methyl-2-oxopentaoate dehydrogenase (ferredoxin)
   4-Methyl-2-oxopentanoate + CoA + Ferredoxin (oxidized form 4:2) <=> CO2 + H+ + Isovaleryl-CoA + Ferredoxin (reduced form 4:2)  (cytosol)

498. Protoporphyrinogen oxidase (aerobic), EC 1.3.3.4
   1.5 O2 + Protoporphyrinogen IX => 3 H2O + Protoporphyrin  (cytosol)
   Genes: WP_143333683.1

499. Phenylacetyl-CoA oxygenase/reductase
   H2 + O2 + Phenylacetyl-CoA => 1,2-Dihydroxy-1,2-dihydrophenylacetyl-CoA  (cytosol)
   Genes: WP_077862601.1 or (WP_112788870.1 and WP_112788871.1)

500. 1,2-Dihydroxy-1,2-dihydrophenylacetyl-CoA Hydratase/Isomerase/Ketothiolase complex
   CoA + 2 H2O + 1,2-Dihydroxy-1,2-dihydrophenylacetyl-CoA => (3S)-3-Hydroxyadipyl-CoA + Acetyl-CoA + H+ + H2  (cytosol)

501. Transketolase, EC 2.2.1.1
   Alpha-D-Ribose 5-phosphate + D-Xylulose 5-phosphate <=> Glyceraldehyde 3-phosphate + Sedoheptulose 7-phosphate  (cytosol)
   Genes: WP_143333540.1

502. Phosphofructokinase (s7p)
   ATP + Sedoheptulose 7-phosphate => ADP + Sedoheptulose 1,7-bisphosphate  (cytosol)
   Genes: WP_004635766.1 or WP_016251327.1

503. 6-phospho-beta-D-glucosyl-(1->4)-D-glucose 6-phosphoglucohydrolase
   6pgg c + H2O <=> D-Glucose 6-phosphate + D-Glucose  (cytosol)
   Genes: WP_143333128.1 or WP_004636688.1

504. Arbutin 6-phosphate glucohydrolase
   Arbutin 6-phosphate + H2O <=> Hydroquinone + Beta D glucose 6 phosphate  (cytosol)
   Genes: WP_143333121.1 or WP_004227082.1

505. Hydroquinone transport inout via proton symport
   H+ [extracellular space] + Hydroquinone [extracellular space] <=> H+ [cytosol] + Hydroquinone [cytosol]

506. Maltodextrin glucosidase (maltopentaose), EC 3.2.1.20, 3.2.1.74
   H2O + Maltopentaose => D-Glucose + Maltotetraose  (cytosol)
   Genes: WP_143333789.1 or WP_143333885.1

507. Maltodextrin glucosidase (maltotetraose)
   H2O + Maltotetraose => D-Glucose + Maltotriose  (cytosol)
   Genes: WP_143333789.1 or WP_143333885.1

508. Maltodextrin glucosidase (maltotriose), EC 3.2.1.20
   H2O + Maltotriose => D-Glucose + Maltose  (cytosol)
   Genes: WP_143333789.1 or WP_143333885.1

509. 23cAMP transport via diffusion (extracellular to periplasm)
   2',3'-Cyclic AMP [extracellular space] <=> 2',3'-Cyclic AMP [periplasm]

510. 23cCMP transport via diffusion (extracellular to periplasm)
   2',3'-Cyclic CMP [extracellular space] <=> 2',3'-Cyclic CMP [periplasm]

511. 23cGMP transport via diffusion (extracellular to periplasm)
   2',3'-Cyclic GMP [extracellular space] <=> 2',3'-Cyclic GMP [periplasm]

512. 23cUMP transport via diffusion (extracellular to periplasm)
   2',3'-Cyclic UMP [extracellular space] <=> 2',3'-Cyclic UMP [periplasm]

513. 2  hydroxymethyl phenol transport inout via proton symport
   H+ [extracellular space] + 2 Hydroxymethyl phenol [extracellular space] <=> H+ [cytosol] + 2 Hydroxymethyl phenol [cytosol]

514. 2 Phosphoglycolate transport inout via proton symport
   H+ [extracellular space] + 2-Phosphoglycolate [extracellular space] <=> 2-Phosphoglycolate [cytosol] + H+ [cytosol]

515. 3  AMP transport inout via proton symport
   3'-AMP [extracellular space] + H+ [extracellular space] <=> H+ [cytosol] + 3'-AMP [cytosol]

516. 3  CMP transport in via proton symport
   3'-cmp [extracellular space] + H+ [extracellular space] <=> H+ [cytosol] + 3'-cmp [cytosol]

517. Guanosine 3  phsophate transport inout via proton symport
   3'-GMP [extracellular space] + H+ [extracellular space] <=> H+ [cytosol] + 3'-GMP [cytosol]

518. 3-oxoacyl-[acyl-carrier-protein] reductase (n-C4:0), EC 1.1.1.100
   Acetoacetyl-ACP + H+ + NADPH <=> (3R)-3-Hydroxyacyl-[acyl-carrier protein] + NADP+  (cytosol)
   Genes: WP_143332978.1 or WP_143333036.1 or WP_143333243.1

519. 3-hydroxyacyl-[acyl-carrier-protein] dehydratase (n-C4:0), EC 4.2.1.58
   (3R)-3-Hydroxyacyl-[acyl-carrier protein] => But-2-enoyl-[acyl-carrier protein] + H2O  (cytosol)
   Genes: WP_077863164.1

520. Enoyl-[acyl-carrier-protein] reductase (NADH) (n-C4:0), EC 2.3.1.-
   But-2-enoyl-[acyl-carrier protein] + H+ + NADH => Butyryl-ACP (n-C4:0ACP) + NAD+  (cytosol)
   Genes: WP_143333035.1

521. 3-oxoacyl-[acyl-carrier-protein] synthase (n-C6:0), EC 2.3.1.86
   Butyryl-ACP (n-C4:0ACP) + H+ + Malonyl-[acyl-carrier protein] => 3-Oxohexanoyl-[acyl-carrier protein] + Acyl carrier protein + CO2  (cytosol)
   Genes: WP_143333037.1

522. 3  UMP transport in via proton symport
   3'-UMP [extracellular space] + H+ [extracellular space] <=> H+ [cytosol] + 3'-UMP [cytosol]

523. 5CM2HMUDI
   5-Carboxymethyl-2-hydroxymuconate => 5-Carboxy-2-oxohept-3-enedioate  (cytosol)

524. 5 carboxy 2 oxohept 3 enedioate decarboxylation
   H+ + 5-Carboxy-2-oxohept-3-enedioate => CO2 + 2-Hydroxyhepta-2-4-dienedioate  (cytosol)

525. 2hh24dd hydratase
   H2O + 2-Hydroxyhepta-2-4-dienedioate => 2,4-Dihydroxyhept-2-enedioate  (cytosol)

526. ABZtex
   4-Aminobenzoate [extracellular space] <=> 4-Aminobenzoate [cytosol]

527. Dihydropteroate synthase
   4-Aminobenzoate + 2 Amino 4 hydroxy 6 hydroxymethyl 7 8 dihydropteridine => Dihydropteroate + H2O  (cytosol)
   Genes: WP_112767641.1

528. Acetyl-CoA C-acyltransferase (decanoyl-CoA) (r), EC 2.3.1.9
   3-Oxododecanoyl-CoA + CoA => Acetyl-CoA + Decanoyl-CoA (n-C10:0CoA)  (cytosol)
   Genes: WP_143333054.1

529. Fatty-acid-CoA thioesterase (decanoate), EC 3.1.2.2
   Decanoyl-CoA (n-C10:0CoA) + H2O => CoA + Decanoate (n-C10:0) + H+  (cytosol)

530. Acyl-CoA dehydrogenase (decanoyl-CoA), EC 1.3.99.3
   Decanoyl-CoA (n-C10:0CoA) + NAD+ <=> Trans-Dec-2-enoyl-CoA + H+ + NADH  (cytosol)
   Genes: WP_143333530.1 or WP_004635854.1

531. Acetaldehyde reversible transport
   Acetaldehyde [extracellular space] <=> Acetaldehyde [cytosol]
   Genes: none (spontaneous)

532. N-Acetyl-D-glucosamine transport via PEP:Pyr PTS
   Phosphoenolpyruvate [cytosol] + N-Acetyl-D-glucosamine [extracellular space] => N-Acetyl-D-glucosamine 6-phosphate [cytosol] + Pyruvate [cytosol]
   Genes: WP_111950923.1 or WP_143332967.1 or (WP_004635730.1 and WP_143333576.1)

533. N-Acetyl-D-glucosamine transport via diffusion (extracellular to periplasm)
   N-Acetyl-D-glucosamine [extracellular space] <=> N-Acetyl-D-glucosamine [periplasm]

534. N-Acetyl-D-glucosamine transport via PEP:Pyr PTS  (periplasm)
   Phosphoenolpyruvate [cytosol] + N-Acetyl-D-glucosamine [periplasm] => N-Acetyl-D-glucosamine 6-phosphate [cytosol] + Pyruvate [cytosol]
   Genes: WP_111950923.1 or WP_143332967.1

535. N-acetyl-D-mannosamine transport via PTS
   Phosphoenolpyruvate [cytosol] + N-Acetyl-D-mannosamine [extracellular space] => N-Acetyl-D-mannosamine 6-phosphate [cytosol] + Pyruvate [cytosol]
   Genes: WP_004635090.1 and WP_077863152.1 and WP_111949770.1

536. N-acetyl-D-mannosamine transport via diffusion (extracellular to periplasm)
   N-Acetyl-D-mannosamine [extracellular space] <=> N-Acetyl-D-mannosamine [periplasm]

537. N-acetyl-D-mannosamine transport via PTS  (periplasm)
   Phosphoenolpyruvate [cytosol] + N-Acetyl-D-mannosamine [periplasm] => N-Acetyl-D-mannosamine 6-phosphate [cytosol] + Pyruvate [cytosol]
   Genes: (WP_004635090.1 and WP_111949770.1) or (WP_004635090.1 and WP_077863152.1 and WP_111949770.1)

538. Adentylate kinase (GTP), EC 2.7.4.10, 2.7.4.4
   AMP + GTP <=> ADP + GDP  (cytosol)
   Genes: WP_111949202.1

539. Adenosine transport via diffusion (extracellular to periplasm)
   Adenosine [extracellular space] <=> Adenosine [periplasm]

540. L-alanine transport via ABC system
   ATP [cytosol] + H2O [cytosol] + L-Alanine [extracellular space] => ADP [cytosol] + L-Alanine [cytosol] + H+ [cytosol] + Phosphate [cytosol]
   Genes: WP_143333308.1

541. Alanine-Sodium symporter
   L-Alanine [extracellular space] + Sodium [extracellular space] => L-Alanine [cytosol] + Sodium [cytosol]
   Genes: WP_143333386.1

542. L-alanine transport via diffusion (extracellular to periplasm)
   L-Alanine [extracellular space] <=> L-Alanine [periplasm]

543. L-alanine transport via ABC system (periplasm)
   ATP [cytosol] + H2O [cytosol] + L-Alanine [periplasm] => ADP [cytosol] + L-Alanine [cytosol] + H+ [cytosol] + Phosphate [cytosol]
   Genes: WP_143333308.1

544. Starch hydrolysis by alpha-1,4-amylase and alpha-1,6 pullulanase
   499 H2O + Starch n=1200 repeat units (300 repeat units amylose, 900 repeat units amylopectin, corresponds to potatoe starch) => 100 D-Glucose + 100 Maltose + 300 Maltotriose  (extracellular space)
   Genes: WP_143333788.1

545. D-glucose transport via ABC system, EC 3.6.3.17
   ATP [cytosol] + H2O [cytosol] + D-Glucose [extracellular space] => ADP [cytosol] + D-Glucose [cytosol] + H+ [cytosol] + Phosphate [cytosol]
   Genes: WP_077862858.1 and WP_111950235.1

546. D-glucose transport via PEP:Pyr PTS
   Phosphoenolpyruvate [cytosol] + D-Glucose [extracellular space] => D-Glucose 6-phosphate [cytosol] + Pyruvate [cytosol]
   Genes: WP_143332967.1 or (WP_111949200.1 and WP_143332967.1) or (WP_004635090.1 and WP_077863152.1 and WP_111949770.1) or (WP_004635730.1 and WP_111949200.1 and WP_143333576.1) or (WP_111949200.1 and WP_143332967.1 and WP_143333120.1)

547. Glucose transport via diffusion (extracellular to periplasm)
   D-Glucose [extracellular space] <=> D-Glucose [periplasm]

548. D-glucose transport via ABC system (periplasm), EC 3.6.3.17
   ATP [cytosol] + H2O [cytosol] + D-Glucose [periplasm] => ADP [cytosol] + D-Glucose [cytosol] + H+ [cytosol] + Phosphate [cytosol]
   Genes: WP_143333881.1 or (WP_111950235.1 and WP_111973558.1)

549. D-glucose transport via PEP:Pyr PTS (periplasm)
   Phosphoenolpyruvate [cytosol] + D-Glucose [periplasm] => D-Glucose 6-phosphate [cytosol] + Pyruvate [cytosol]
   Genes: WP_143332967.1 or (WP_004635090.1 and WP_111949770.1) or (WP_004635090.1 and WP_077863152.1 and WP_111949770.1)

550. Maltose transport via ABC system, EC 3.6.3.19
   ATP [cytosol] + H2O [cytosol] + Maltose [extracellular space] => ADP [cytosol] + H+ [cytosol] + Maltose [cytosol] + Phosphate [cytosol]
   Genes: WP_077862858.1 or WP_111950235.1 or WP_111973558.1 or (WP_077862858.1 and WP_111949118.1) or (WP_077862858.1 and WP_111950235.1) or (WP_004635502.1 and WP_077862964.1 and WP_077863087.1 and WP_111948808.1)

551. Maltose transport via PEP:Pyr PTS
   Phosphoenolpyruvate [cytosol] + Maltose [extracellular space] => Maltose 6'-phosphate [cytosol] + Pyruvate [cytosol]
   Genes: WP_143332967.1 or (WP_004635730.1 and WP_143332976.1 and WP_143333576.1)

552. MaltoseMaltotriose transport via diffusion (extracellular to periplasm) irreversible
   Maltose [extracellular space] => Maltose [periplasm]

553. Maltose transport via ABC system (periplasm), EC 3.6.3.19
   ATP [cytosol] + H2O [cytosol] + Maltose [periplasm] => ADP [cytosol] + H+ [cytosol] + Maltose [cytosol] + Phosphate [cytosol]
   Genes: WP_111950235.1

554. Maltose transport via PEP:Pyr PTS (periplasm)
   Phosphoenolpyruvate [cytosol] + Maltose [periplasm] => Maltose 6'-phosphate [cytosol] + Pyruvate [cytosol]
   Genes: WP_143332967.1

555. Maltotriose transport via ABC system, EC 3.6.3.-
   ATP [cytosol] + H2O [cytosol] + Maltotriose [extracellular space] => ADP [cytosol] + H+ [cytosol] + Maltotriose [cytosol] + Phosphate [cytosol]
   Genes: WP_111950235.1

556. L-arabinose transport via ABC system, EC 3.6.3.17
   ATP [cytosol] + H2O [cytosol] + L-Arabinose [extracellular space] => ADP [cytosol] + L-Arabinose [cytosol] + H+ [cytosol] + Phosphate [cytosol]
   Genes: WP_004636692.1 or WP_112779002.1 or WP_143333241.1

557. Arabinose reductase, EC 1.1.1.2, 1.1.1.21
   L-Arabinose + H+ + NADPH <=> NADP+ + L Arabinitol  (cytosol)
   Genes: WP_143333531.1

558. L-arabinose transport via proton symport
   L-Arabinose [extracellular space] + H+ [extracellular space] <=> L-Arabinose [cytosol] + H+ [cytosol]